mRNA processing
Anopheles gambiae pathway, WikiPathways WP1229
This pathway was inferred from Homo sapiens pathway WP411(r30272)] with a 65% conversion rate.
Classified as: spliceosome pathway

This process describes the conversion of precursor messenger RNA into mature messenger RNA (mRNA). The pre-mRNA molecule undergoes three main modifications. These modifications are 5' capping, 3' polyadenylation, and RNA splicing, which occur in the cell nucleus before the RNA is translated.

5' Capping: Capping of the pre-mRNA involves the addition of 7-methylguanosine (m7G) to the 5' end. The cap protects the 5' end of the primary RNA transcript from attack by ribonucleases that have specificity to the 3'5' phosphodiester bonds.

3' Processing: The pre-mRNA processing at the 3' end of the RNA molecule involves cleavage of its 3' end and then the addition of about 200 adenine residues to form a poly(A) tail. As the poly(A) tails is synthesised, it binds multiple copies of poly(A) binding protein, which protects the 3'end from ribonuclease digestion.

Splicing: RNA splicing is the process by which introns, regions of RNA that do not code for protein, are removed from the pre-mRNA and the remaining exons connected to re-form a single continuous molecule.

Description adapted from Wikipedia: http://en.wikipedia.org/wiki/Post-transcriptional_modification

Gene lists from obtained from InterPro 9-23-2003: Mm RNA-binding region RNP-1  (RNA recognition motif)

Adapted from http://www.reactome.org.

Steps of the pathway:
- CA leads to AAUAAA
- AAUAAA leads to degraded
- 5 -- 5
- 3 -- 3
- A -- AG
- Primary RNA transcript leads to hnRNPs
- U2 -- exon 1
- GU -- AG
- A -- exon 2
- SR-binding sites leads to Regulation of Alternative Splicing
- Kinases Phosphorylating RS domains? leads to SR-kinases
- 3 leads to 5
- 5 leads to 5
- 5 G cap -- 5 G cap
- 5 G cap -- 3
- U5 -- U5

Also drawn, without a connecting line: 2xAgaP_AGAP002144 (U4-U6-60K):U4 snRNA:AgaP_AGAP001792 (bor):AgaP_AGAP005640 (Prp6):2xSSFA1:AgaP_AGAP009506 (LOC1271405):U5 snRNA:AgaP_AGAP008298 (Dim1):AgaP_AGAP005136 (LOC1274814) complex; (AgaP_AGAP011035 (Sf3a2), AgaP_AGAP011328 (Sf3a1), SF3A3); (AgaP_AGAP001460 (rump), AgaP_AGAP002374 (Hrb87F), HNRPA2B1, AgaP_AGAP001419 (Syp), HNRPH2, HNRPU, HNRPA3P1, HNRPK, AgaP_AGAP000399 (LOC1271847), AgaP_AGAP006668 (LOC4576768), HNRPC, AgaP_AGAP012054 (sm), RBMX, HNRPH1); (U1 snRNA, AgaP_AGAP006755 (snRNP-U1-70K), AgaP_AGAP011637 (snf)); (AgaP_AGAP002956 (U2af38), AgaP_AGAP002908 (LOC1273053)); (AgaP_AGAP001224 (Cpsf73), CPSF4, AgaP_AGAP002474 (CPSF2), AgaP_AGAP011340 (CPSF1)); (SFRS9, AgaP_AGAP010496 (SF2), AgaP_AGAP004592 (B52), AgaP_AGAP007325 (LOC1269848), SFRS2, SFRS5, AgaP_AGAP008303 (x16)); (NCBP2, AgaP_AGAP001195 (Cbp80)); (AgaP_AGAP003019 (su(f)), AgaP_AGAP004414 (LOC1274558), AgaP_AGAP010918 (LOC1271032), AgaP_AGAP002776 (CstF50)); (AgaP_AGAP011907 (Sf3b5), AgaP_AGAP005549 (Sf3b3), AgaP_AGAP006240 (Sf3b2), AgaP_AGAP001538 (Spx), AgaP_AGAP000178 (LOC1272086)); (AgaP_AGAP012380 (SmD3), AgaP_AGAP007246 (SmD1), AgaP_AGAP003936 (SmD2), AgaP_AGAP002658 (SmF), SNRPE, AgaP_AGAP002706 (SNRPG), AgaP_AGAP005523 (SmB)); (AgaP_AGAP005142 (mRNA-cap), AgaP_AGAP005021 (Spt5), AgaP_AGAP007810 (RpII215), AgaP_AGAP003460 (Rnmt)); (AgaP_AGAP007670 (U2A), SNRPB2); AgaP_AGAP007242 (Cpsf5); AgaP_AGAP005117 (Pabp2); AgaP_AGAP007701 (cbc); PAPOLA; AgaP_AGAP006599 (mle); AgaP_AGAP001645 (caz); AgaP_AGAP008577 (LOC1275439); AgaP_AGAP002895 (Mettl3); AgaP_AGAP006108 (yps); AgaP_AGAP011494 (holn1); SF4; AgaP_AGAP002947 (SMC1); RNU2; SFRS4; AgaP_AGAP008925 (LOC1279895); ATP; AgaP_AGAP005298 (LOC1270385); AgaP_AGAP008528 (l(1)G0007); AgaP_AGAP006885 (Prp8); AgaP_AGAP009905 (Phf5a); AgaP_AGAP003945 (heph); CLK1; AgaP_AGAP004765 (Ddx1); DICER1; CLK2; DDX20; AgaP_AGAP000847 (LOC1277360); AgaP_AGAP007212 (pea); AgaP_AGAP002307 (Prp18); CLK4; AgaP_AGAP011149 (Dhx15); CUGBP1; U5-116KD; PRPF4B; AgaP_AGAP009093 (l(2)37Cb); AgaP_AGAP008433 (Caper); AgaP_AGAP005136 (LOC1274814); AgaP_AGAP005322 (SRPK); NONO; SSFA1; SRPK2; AgaP_AGAP004090 (Rat1); AgaP_AGAP004950 (bru3); PSKH1; AgaP_AGAP003428 (rdx); AgaP_AGAP009477 (LOC1271433); AgaP_AGAP004682 (Prp3); PTBP2; AgaP_AGAP008263 (Prp40); AgaP_AGAP006171 (LOC1276838); AgaP_AGAP009296 (Spf45); AgaP_AGAP003462 (Art1); AgaP_AGAP008122 (LSm7); AgaP_AGAP003635 (su(w[a])); HRMT1L1; SNRPN; SFRS10; PCBP2; AgaP_AGAP002193 (sbr); AgaP_AGAP002265 (LOC1269294); AgaP_AGAP003794 (LOC1271533); SFRS14; AgaP_AGAP002614 (LOC1273354); AgaP_AGAP001064 (bai); AgaP_AGAP009570 (RnpS1); FUSIP1; AgaP_AGAP005366 (Srrm1); AgaP_AGAP004610 (Srp54k)

Gene products (89): U4-U6-60K, U2A, Spf45, SmD3, LOC1270385, mRNA-cap, SmD1, Sf3a2, SmD2, Rat1, bor, l(2)37Cb, rump, Hrb87F, LOC1271433, rdx, Phf5a, Sf3b5, Syp, Prp6, yps, Sf3b3, Prp40, LOC1271405, LSm7, Ddx1, SRPK, U2af38, Spt5, Srp54k, SF2, cbc, SmF, Mettl3, B52, sbr, Sf3b2, LOC1271533, LOC1275439, Prp3, su(f), LOC1271847, Cpsf73, LOC4576768, LOC1273354, RpII215, Pabp2, Art1, su(w[a]), LOC1269848, Sf3a1, holn1, LOC1274814, bai, CPSF2, CPSF1, LOC1276838, Cpsf5, Spx, LOC1274558, l(1)G0007, LOC1269294, Prp8, LOC1272086, bru3, Prp18, LOC1271032, heph, CstF50, sm, LOC1273053, x16, mle, Srrm1, Rnmt, LOC1279895, SNRPG, SmB, SMC1, snRNP-U1-70K, Dim1, Cbp80, pea, LOC1277360, Caper, snf, caz, RnpS1, Dhx15

Small molecules: GMP (HMDB0001397), ATP

Diagram labels: Note: New participating members shown at each step; right click on blue text for detailed information; (1); mRNA Capping; (2); Processing of Intron-Containing Pre-mRNA; (3); mRNA 3'-end processing; (2c); mRNA splicing (major pathway); CF I; CPSF; Poly(A)-binding protein II; CstF; Formation of the Spliceosomal E complex; CF II; Poly(A) polymerase alpha; (2a); Internal methylation of mRNA; U1 snRNP; U2AF; RNA helicase A; Cap Binding; Serine/Argenine Rich Proteins(SR); mRNA polyadenylation; Cleavage of mRNA at the 3'-end; Additional Factors; Methylation of mRNA; snRNP Sm core complex; Cleavage at the 3'-Splice-Site and Exon Ligation; Poly(A)pb II; Poly(A) pol; (2b); Formation of pre-mRNPs; heterogeneous nuclear ribonucleoproteins; exon 1; exon 2; AAAAAAA; Spt5; Formation of the Spliceosomal A complex; YYYY; U2 snRNP; SR-proteins; Rngtt (capping enzyme); U2 snRNPs; splicing factor SF3B; Rnmt (methyltransferase); CFI; iPo; splicing factor SF3A; RNA helicase; Polr2a; SF3b14b; Accessory Proteins; SR protein kinases; splicesome associated helicases; RNAi pathway; Formation of the Spliceosomal B complex; U4:U5:U6 tri-snRNP complex; Lariat Formation and 5'-Splice Site Cleavage; Misc.; U4 snRNP; U6 snRNP; U5 snRNP; pre-mRNA; mRNA splice site selection; SR protein phosphatases; Formation of the active Spliceosomal C complex; hnRNP regulators; Additional SR proteins; U4/U6; SR-binding sites; Putative Alternative Splicing Regulators; SR-phosphatases; intron; Formation of the Spliceosomal C complex; SR-repressor proteins
Notes on components:
- U4 snRNA: GenBank sequence: M10328, M18004
- AgaP_AGAP001792 (bor): GenBank sequence: M10329
- SFRS9: PMID: 12738786, PMID: 12024014 (associated with hnRNP A1 splicing)
- SF4: inferred from: SURP 2, G patch protein, UniProt:O60378
- PSKH1: PMID: 12466556
- AgaP_AGAP005322 (SRPK): PMID: 12773558
- SRPK2: PMID: 12773558
- AgaP_AGAP004610 (Srp54k): PMID: 14729963
- AgaP_AGAP010496 (SF2): Antagonist splicing factor
- U5 snRNA: GenBank sequence: AB021173
- U1 snRNA: GenBank sequence: J00645
- FUSIP1: FUSI MOUSE PMID: 11684676
- RNU2: GenBank sequence: K00027
- AgaP_AGAP006171 (LOC1276838): PMID: 12773558
- AgaP_AGAP002265 (LOC1269294): PMID: 14559993. SRrp86 is a unique member of the SR protein superfamily containing one RNA recognition motif and two serine-arginine (SR)-rich domains separated by an unusual glutamic acid-lysine (EK)-rich region. Previously, we showed that SRrp86 could regulate alternative splicing by both positively and negatively modulating the activity of other SR proteins and that the unique EK domain could inhibit both constitutive and alternative splicing. These functions were most consistent with the model in which SRrp86 functions by interacting with and thereby modulating the activity of target proteins. To identify the specific proteins that interact with SRrp86, we used a yeast two-hybrid library screen and immunoprecipitation coupled to mass spectrometry. We show that SRrp86 interacts with all of the core SR proteins, as well as a subset of other splicing regulatory proteins, including SAF-B, hnRNP G, YB-1, and p72. In contrast to previous results that showed activation of SRp20 by SRrp86, we now show that SAF-B, hnRNP G, and 9G8 all antagonize the activity of SRrp86. Overall, we conclude that not only does SRrp86 regulate SR protein activity but that it is, in turn, regulated by other splicing factors to control alternative splice site selection.
- AgaP_AGAP009570 (RnpS1): PMID: 14729963